RAD50: innate immunity interactions
Curated in InnateDB. Organism: Homo sapiens.

- BCL10 interacts with RAD50 (physical association). confocal microscopy, dendritic cell, bone marrow-derived dendritic cell, PMID 24777530
- CARD9 interacts with RAD50 (physical association). bioluminescence resonance energy transfer, epithelial cell, kidney cell line, PMID 24777530; two hybrid, PMID 24777530; coimmunoprecipitation, monocyte, peripheral blood, PMID 24777530; confocal microscopy, dendritic cell, bone marrow-derived dendritic cell, PMID 24777530
- EED interacts with RAD50 (physical association). anti bait coimmunoprecipitation, epithelial cell, prostate gland, PMID 24457600; affinity chromatography technology, PMID 24457600
- MECOM interacts with RAD50 (physical association). anti bait coimmunoprecipitation, epithelial cell, ovary adenocarcinoma cell line, PMID 23858473
- ZFAND2B interacts with RAD50 (physical association). anti tag coimmunoprecipitation, epithelial cell, embryonic kidney cell line, PMID 26186194
- ZNF511 interacts with RAD50 (physical association). anti tag coimmunoprecipitation, epithelial cell, embryonic kidney cell line, PMID 26186194